EC 4.4.1.45: extrinsic cysteine-dependent pyridinium-3,5-bisthiocarboxylic acid mononucleotide synthase

Class: Lyases (EC 4.-.-.-) > Carbon-sulfur lyases (EC 4.4.-.-) > Carbon-sulfur lyases (EC 4.4.1.-)
Reaction catalysed:
- a [4Fe-5S] iron-sulfur cluster linked by 3 L-cysteine residues + pyridin-1-ium-3,5-dicarboxylate mononucleotide + ATP + reduced acceptor = a [4Fe-4S] iron-sulfur cluster linked by 3 L-cysteine residues + pyridin-1-ium-3-carboxylate-5-thiocarboxylate mononucleotide + AMP + diphosphate + acceptor
- a [4Fe-5S] iron-sulfur cluster linked by 3 L-cysteine residues + pyridin-1-ium-3-carboxylate-5-thiocarboxylate mononucleotide + ATP + reduced acceptor = a [4Fe-4S] iron-sulfur cluster linked by 3 L-cysteine residues + pyridin-1-ium-3,5-bisthiocarboxylate mononucleotide + AMP + diphosphate + acceptor
Comments:
- This enzyme, found in the bacterium Thermotoga maritima, catalyzes two complex reactions during the biosynthesis of a nickel-pincer cofactor.
- The process starts with the adenylation of pyridin-1-ium-3,5-dicarboxylate mononucleotide (P2CMN), which is covalently bound to an intrinsic cysteine residue.
- Next, a [4Fe-4S] iron-sulfur cluster receives a sulfane sulfur from free L-cysteine via the action of EC 2.8.1.7, forming a temporary [4Fe-5S] cluster.
- The sulfur atom then attacks the activated substrate, resulting in formation of pyridin-1-ium-3-carboxylate-5-thiocarboxylate mononucleotide (PCTMN).
- The process repeats twice, with pyridin-1-ium-3,5-bisthiocarboxylate mononucleotide (P2TMN) being the final product.
- cf. EC 4.4.1.37.

Swiss-Prot proteins (2 in 2 organisms):
- Methanococcus maripaludis (strain DSM 14266 / JCM 13030 / NBRC 101832 / S2 / LL): larE (Q6LXV7)
- Thermotoga maritima (strain ATCC 43589 / DSM 3109 / JCM 10099 / NBRC 100826 / MSB8): larE (Q9X061)
